RHEA:57468: (E)-ferulate + UDP-alpha-D-glucose = 1-O-[(E)-feruloyl]-beta-D-glucose + UDP

Left side:
- (E)-ferulate [trans-ferulate]: CHEBI:29749; formula C10H9O4, charge -1; SMILES COc1cc(/C=C/C(=O)[O-])ccc1O
- UDP-alpha-D-glucose [UDP-α-D-glucose(2−)]: CHEBI:58885; formula C15H22N2O17P2, charge -2; SMILES O=c1ccn([C@@H]2O[C@H](COP(=O)([O-])OP(=O)([O-])O[C@H]3O[C@H](CO)[C@@H](O)[C@H](O)[C@H]3O)[C@@H](O)[C@H]2O)c(=O)[nH]1
Right side:
- 1-O-[(E)-feruloyl]-beta-D-glucose [1-O-feruloyl-β-D-glucose]: CHEBI:81321; formula C16H20O9, charge 0; SMILES COc1cc(/C=C/C(=O)O[C@@H]2O[C@H](CO)[C@@H](O)[C@H](O)[C@H]2O)ccc1O
- UDP [UDP(3−)]: CHEBI:58223; formula C9H11N2O12P2, charge -3; SMILES O=c1ccn([C@@H]2O[C@H](COP(=O)([O-])OP(=O)([O-])[O-])[C@@H](O)[C@H]2O)c(=O)[nH]1
Reaction SMILES (left to right): COC1=C(O)C=CC(/C=C/C(=O)[O-])=C1.O=C1C=CN([C@@H]2O[C@H](COP(=O)([O-])OP(=O)([O-])O[C@H]3O[C@H](CO)[C@@H](O)[C@H](O)[C@H]3O)[C@@H](O)[C@H]2O)C(=O)N1>>COC1=CC(/C=C/C(=O)O[C@@H]2O[C@H](CO)[C@@H](O)[C@H](O)[C@H]2O)=CC=C1O.O=C1C=CN([C@@H]2O[C@H](COP(=O)([O-])OP(=O)([O-])[O-])[C@@H](O)[C@H]2O)C(=O)N1
Status: approved, chemically balanced.
Cross-references: KEGG R08839

Enzymes curated in Swiss-Prot (5 proteins, 2 organisms):
- Arabidopsis thaliana (Mouse-ear cress): UGT84A3, UDP-glycosyltransferase 84A3 (O23401; experimental; PMID:11042211, PMID:11187886); UGT84A4, UDP-glycosyltransferase 84A4 (O23402; experimental; PMID:11187886); UGT84A1, UDP-glycosyltransferase 84A1 (Q5XF20; experimental; PMID:11042211, PMID:11187886)
- Punica granatum (Pomegranate): UGT84A24, Gallate 1-beta-glucosyltransferase 84A24 (A0A193AU77; experimental; PMID:27227328); UGT84A23, Gallate 1-beta-glucosyltransferase 84A23 (A0A193AUF6; experimental; PMID:27227328)

Literature: PMID:11042211
